Organism: Homo sapiens

Ligands in cell-cell communication lists:
- F2 (Prothrombin): listed by CellTalkDB, EMBRACE (via LIANA), LIANA consensus, LRdb, NicheNet v1, OmniPath ligrecextra, Ramilowski 2015, iTALK; putative; predicted; PMID 32196115
- F11 (Coagulation factor XI): listed by Cellinker (via LIANA), LIANA consensus, NicheNet v2
- F12 (Coagulation factor XII): listed by Cellinker (via LIANA), LIANA consensus, NicheNet v2
- VWF (von Willebrand factor): listed by Cellinker (via LIANA), NicheNet v1, NicheNet v2
- F9 (Coagulation factor IX): listed by NicheNet v1; predicted
- THBS1 (Thrombospondin-1): listed by Cellinker (via LIANA)
- VCAM1 (Vascular cell adhesion protein 1): listed by NicheNet v1; predicted

Receptor: GP1BB
Protein name: Platelet glycoprotein Ib beta chain